Organism: Escherichia coli (strain SE11)

Member: 4-hydroxybenzoate octaprenyltransferase, gene ubiA (ECSE_4332), UniProt B6I5Q5, EC 2.5.1.39
  all-trans-octaprenyl diphosphate + 4-hydroxybenzoate = 4-hydroxy-3-(all-trans-octaprenyl)benzoate + diphosphate [RHEA:27782]
  Cofactors: Mg(2+)
  Location: Cell inner membrane; Multi-pass membrane protein
  Function: Catalyzes the prenylation of para-hydroxybenzoate (PHB) with an all-trans polyprenyl group. Mediates the second step in the final reaction sequence of ubiquinone-8 (UQ-8) biosynthesis, which is the condensation of the polyisoprenoid side chain with PHB, generating the first membrane-bound Q intermediate 3-octaprenyl-4-hydroxybenzoate.
  Evidence for the pathway: by sequence model
Member: Chorismate pyruvate-lyase, gene ubiC (ECSE_4331), UniProt B6I5Q4, EC 4.1.3.40
  chorismate = 4-hydroxybenzoate + pyruvate [RHEA:16505]
  Location: Cytoplasm
  Evidence for the pathway: by sequence model
Member: Ubiquinone/menaquinone biosynthesis C-methyltransferase UbiE, gene ubiE (ECSE_4121), UniProt B6I4H5, EC 2.1.1.163, 2.1.1.201
  a 2-demethylmenaquinol + S-adenosyl-L-methionine = a menaquinol + S-adenosyl-L-homocysteine + H(+) [RHEA:42640]
  a 2-methoxy-6-(all-trans-polyprenyl)benzene-1,4-diol + S-adenosyl-L-methionine = a 5-methoxy-2-methyl-3-(all-trans-polyprenyl)benzene-1,4-diol + S-adenosyl-L-homocysteine + H(+) [RHEA:28286]
  Evidence for the pathway: by sequence model
Member: Ubiquinone biosynthesis O-methyltransferase, gene ubiG (ECSE_2493), UniProt B6I7I7, EC 2.1.1.222, 2.1.1.64
  a 3-demethylubiquinol + S-adenosyl-L-methionine = a ubiquinol + S-adenosyl-L-homocysteine + H(+) [RHEA:44380]
  a 3-(all-trans-polyprenyl)benzene-1,2-diol + S-adenosyl-L-methionine = a 2-methoxy-6-(all-trans-polyprenyl)phenol + S-adenosyl-L-homocysteine + H(+) [RHEA:31411]
  Evidence for the pathway: by sequence model
Regulator: Probable protein kinase UbiB, gene ubiB (ECSE_4123), UniProt B6I4H7, EC 2.7.-.-
  Location: Cell inner membrane; Multi-pass membrane protein
  Function: Is probably a protein kinase regulator of UbiI activity which is involved in aerobic coenzyme Q (ubiquinone) biosynthesis.

Pathway: ubiquinone biosynthesis (cofactor biosynthesis) in Escherichia coli (strain SE11).
